EC 3.2.2.27: uracil-DNA glycosylase (BRENDA) (part 1 of 6)

Leiros, I.; Moe, E.; Smala, A.O.; McSweeney, S. Structure of the uracil-DNA N-glycosylase (UNG) from Deinococcus radiodurans (2005), Acta Crystallogr. Sect. D, D61, 1049-1056.
Organisms: Deinococcus radiodurans
Protein: ung (Q9RWH9) (gene dr0689 encoding the type 1 UDG, i.e. UNG)
Reaction and mechanism: Hydrolyses single-stranded DNA or mismatched double-stranded DNA and polynucleotides, releasing free uracil (uracil-DNA glycosylases are widespread enzymes that are found in all living organisms. UDGs form a central part of the DNA-repair machinery since they initiate the DNA base-excision repair pathway by hydrolysing the N-glycosidic bond between uracil and the deoxyribose sugar thereby catalysing the removal of mis-incorporated uracil from DNA)
Natural substrates and products: uracil-mismatched double-stranded DNA + H2O -> uracil + double-stranded DNA with abasic site (the enzyme removes uracil from DNA, which can occur by misincorporation of dUMP in place of dTMP during DNA synthesis or by deamination of cytosine, resulting in U-A or U-G mispairs)
Substrates and products: uracil-mismatched double-stranded DNA + H2O -> uracil + double-stranded DNA with abasic site (drUNG is able to excise uracil from both U-A and U-G double-stranded DNA and single-stranded DNA, substrate is commercially available nick-translated calf thymus DNA with deoxy[5-3H]uridine 5'-triphosphate: DNA binding, the active-site environment, and uracil specificity, structure-activity relationship, overview)
KM: kinetics; 0.0007 mM for uracil-mismatched double-stranded DNA (pH 8.0, 37°C, recombinant enzyme)
kcat: 15.58 s-1 for uracil-mismatched double-stranded DNA (pH 8.0, 37°C, recombinant enzyme)
Subunits: x * 27700, about, sequence calculation; type 1 UNG structure analysis and comparison with the human and Escherichia coli enzymes, structure-activity relationship, overview
Molecular weight: 27700 Da (x * 27700, about, sequence calculation)
pH optimum: 8 (assay at)
Temperature optimum: 37 °C (assay at)
pI: 6.97 (sequence calculation)
Crystal structure: purified recombinant His-tagged UNG type 1, hanging drop vapour diffusion method, 0.001 ml of 10 mg/ml protein in 70 mM Tris-HCl, 10 mM NaCl, 1 mM EDTA pH 8.0, 100 mg/ml bovine serum albumin, are mixed with 0.001 ml of precipitant solution containing 0.2 M ammonium nitrate and 17% w/v PEG 3000 at 4°C for a few days, 20% v/v glycerol as cryoprotectant, X-ray diffraction structure determination and analysis at 1.8-1.9 A resolution
Cloning: gene dr0689, expression of His-tagged UNG type 1 in Escherichia coli strain BL21(DE3)
Purification: recombinant His-tagged UNG type 1 from Escherichia coli strain BL21(DE3) by affinity chromatography
Names used: dr0689; type 1 UDG; UDG; UNG; uracil-DNA N-glycosylase

Kim, G.A.; Sun Lee, M.; Sun, Y.; Loo, B.D.; Lee, J.I.; Lee, J.-H.; Kwon, S.-T. Characterization of cold-active uracil-DNA glycosylase from Bacillus sp. HJ171 and its use for contamination ontrol in PCR (2008), Appl. Microbiol. Biotechnol., 80, 785-794.
Organisms: Bacillus sp. (in: Bacteria), Bacillus sp. (in: Bacteria) HJ171
Protein: ung (B6CM51) [Bacillus sp. (in: Bacteria), Bacillus sp. (in: Bacteria) HJ171]
Substrates and products: UDG specifically and selectively removes uracil bases from DNA, substrate specificity, overview [Bacillus sp. (in: Bacteria), Bacillus sp. (in: Bacteria) HJ171]
Metals and ions: KCl (activates optimal at 25 mM, recombinant UDG) [Bacillus sp. (in: Bacteria)]; NaCl (activates, optimal at 25 mM, recombinant UDG) [Bacillus sp. (in: Bacteria)]
Subunits: x * 27000, recombinant detagged enzyme, SDS-PAGE, x * 27218, sequence calculation [Bacillus sp. (in: Bacteria)]
Molecular weight: 27000 Da (x * 27000, recombinant detagged enzyme, SDS-PAGE, x * 27218, sequence calculation) [Bacillus sp. (in: Bacteria)]; 27218 Da (x * 27000, recombinant detagged enzyme, SDS-PAGE, x * 27218, sequence calculation) [Bacillus sp. (in: Bacteria)]
pH optimum: 8 (recombinant UDG) [Bacillus sp. (in: Bacteria)]
Temperature optimum: 20-25 °C (recombinant UDG) [Bacillus sp. (in: Bacteria)]
Temperature range: the enzyme is heat-labile and cold-active [Bacillus sp. (in: Bacteria)]
Thermal stability: the enzyme is heat-labile and cold-active [Bacillus sp. (in: Bacteria)]; 30 °C (rapid decrease of enzyme activity above 30°C) [Bacillus sp. (in: Bacteria)]; 40 °C (half-life of the purified recombinant intein-tagged UDG is 131 s) [Bacillus sp. (in: Bacteria)]; 50 °C (half-life of the purified recombinant intein-tagged UDG is 45 s) [Bacillus sp. (in: Bacteria)]
Cloning: Bsp HJ171 UDG gene, DNA and amino acid sequence determination and analysis, sequence comparisons and phylogenetic tree, expression of UDG containing an N-terminal intein cleavage site with an affinity chitin-binding tag under the control of a T7lac promoter, pTYB1 plasmid, in Escherichia coli strain BL21(DE3) [Bacillus sp. (in: Bacteria)]
Purification: recombinant UDG from Escherichia coli strain BL21(DE3) by chitin affinity chromatogaphy to homogeneity, the tag is cleaved off by intein [Bacillus sp. (in: Bacteria)]
Application: molecular biology (UDG forms an apyrimidinic site, where an uracil base is removed, and facilitates the reactions of various DNA-repairing enzymes, such as AP endonuclease, DNA polymerase, and DNA ligase, it is thus useful in applications to remove uracil-DNA. Use of UDG to control carry-over contamination in PCR) [Bacillus sp. (in: Bacteria)]
Names used: UDG [Bacillus sp. (in: Bacteria)]; UNG [Bacillus sp. (in: Bacteria)]

Dionne, I.; Bell, S.D. Characterization of an archaeal family 4 uracil DNA glycosylase and its interaction with PCNA and chromatin proteins (2005), Biochem. J., 387, 859-863.
Organisms: Saccharolobus solfataricus
Protein: gene udg1
Natural substrates and products: uracil-mismatched double-stranded DNA + H2O -> uracil + double-stranded DNA with abasic site (the formation of archaeal chromatin is highly repressive to UDG1 activity, mechanistic basis for coupling UDG1 to the replication fork, modelling, overview)
Substrates and products: uracil-mismatched double-stranded DNA + H2O -> uracil + double-stranded DNA with abasic site (UDG1 shows a marked preference for substrates containing a G-U base pair over either A-U or single-stranded uracil-containing DNA substrates, and it interacts with a single subunit of the heterotrimeric sliding clamp proliferating cell nuclear antigen, PCNA, in a PIP motif-dependent manner, a conserved C-terminal consensus interaction motif, overview)
Activators (+): no activation of UDG1 by proliferating cell nuclear antigen, PCNA
Inhibitors (-): Alba protein (a small basic chromatin protein, repression of UDG1 activity); Sso7d protein (a small basic chromatin protein, slight repression of UDG1 activity)
Source tissue: optimal growth at 80°C
pH optimum: 8 (assay at)
Temperature optimum: 65 °C (recombinant enzyme)
Temperature range: 65-99 °C
Cloning: expression of GST-tagged UDG1 in Escherichia coli, expression of UDG1 with PCNA in the yeast two-hybrid system using Saccharomyces cerevisiae strain AH109
Names used: the enzyme belongs to the archaeal family 4; UDG1; uracil DNA glycosylase

Masaoka,A.; Matsubara, M.; Hasegawa, R.; Tanaka,T.; Kurisu,S.; Terato,H.; Ohyama,Y.; Karino, N.; Matsuda,A Ide, H.: Mammalian 5-formyluracil-DNA glycosylase. 2. Role of SMUG1 uracil-DNA glycosylase in repair of 5-formyluracil and other oxidized and deaminated base lesions (2003), Biochemistry, 42, 5003-5012.
Organisms: Homo sapiens, Rattus norvegicus
Protein: SMUG1 (Q53HV7) [Homo sapiens]; Smug1 (Q811Q1) [Rattus norvegicus]
Natural substrates and products: 5-formyluracil-mismatched double-stranded DNA + H2O -> 5-formyluracil + double-stranded DNA with abasic site [Homo sapiens]; 5-formyluracil-mismatched single-stranded DNA + H2O -> 5-formyluracil + single-stranded DNA with abasic site [Homo sapiens]; 5-hydroxymethyluracil-mismatched single-stranded DNA + H2O -> 5-hydroxymethyluracil + single-stranded DNA with abasic site [Homo sapiens, Rattus norvegicus]; 5-hydroxyuracil-mismatched single-stranded DNA + H2O -> 5-hydroxyuracil + single-stranded DNA with abasic site [Homo sapiens, Rattus norvegicus]; dual role of hSMUG1 as a backup enzyme for UNG and a primary repair enzyme for a subset of oxidized pyrimidines such as 5-formyluracil, 5-hydroxymethyluracil, and 5-hydroxyuracil [Homo sapiens]; uracil-mismatched double-stranded DNA + H2O -> uracil + double-stranded DNA with abasic site [Homo sapiens, Rattus norvegicus]
Substrates and products: 5-hydroxymethyluracil-mismatched double-stranded DNA + H2O -> 5-hydroxymethyluracil + double-stranded DNA with abasic site [Homo sapiens]; 5-hydroxyuracil-mismatched double-stranded DNA + H2O -> 5-hydroxyuracil + double-stranded DNA with abasic site [Homo sapiens]; substrate specificity, overview [Rattus norvegicus]; substrate specificity, overview. hSMUG1 removes damaged bases from Fenton-oxidized calf thymus DNA, generating abasic sites [Homo sapiens]; uracil-mismatched single-stranded DNA + H2O -> uracil + single-stranded DNA with abasic site [Homo sapiens]
Source tissue: HeLa cell [Homo sapiens]
pH optimum: 7.5 (assay at) [Homo sapiens, Rattus norvegicus]
Temperature optimum: 37 °C (assay at) [Homo sapiens, Rattus norvegicus]
Cloning: SMUG1 from kidney, expression of GST-tagged SMUG1 in Escherichia coli strain BL21(DE3) [Rattus norvegicus]; SMUG1 from liver cDNA library, expression of GST-tagged SMUG1 in Escherichia coli strain BL21(DE3) [Homo sapiens]
Purification: recombinant GST-tagged SMUG1 from Escherichia coli strain BL21(DE3) by glutathione affinity chromatography, the tag is cleaved off by thrombin [Homo sapiens, Rattus norvegicus]
Names used: 5-formyluracil-DNA glycosylase [Homo sapiens, Rattus norvegicus]; SMUG1 [Homo sapiens, Rattus norvegicus]; uracil-DNA glycosylase [Homo sapiens, Rattus norvegicus]

Duraffour, S.; Ishchenko, A.A Saparbaev, M.; Crance, J.-M.; Garin, D.: Substrate specificity of homogeneous Monkeypox virus uracil-DNA glycosylase (2007), Biochemistry, 46, 11874-11881.
Organisms: Monkeypox virus, Monkeypox virus Zaire 1996
Protein: E4R (Q8V4Y4) (gene E4R) [Monkeypox virus, Monkeypox virus Zaire 1996]
Natural substrates and products: uracil-mismatched double-stranded DNA + H2O -> uracil + double-stranded DNA with abasic site (under physiological conditions of 60 mM NaCl, pH 7.5, increasing amounts of viral UNG cleave both 45mer U-G and PS-U oligonucleotides. Monkeypox virus, which occurs naturally in Africa, can cause a smallpoxlike disease in humans. The DNA repair protein uracil-DNA glycosylase, UNG, is one of the viral enzymes important for poxvirus pathogenesis, thus inhibition of UNG is a therapeutic strategy, overview) [Monkeypox virus, Monkeypox virus Zaire 1996]; uracil-mismatched single-stranded DNA + H2O -> uracil + single-stranded DNA with abasic site (Monkeypox virus, which occurs naturally in Africa, can cause a smallpox-like disease in humans. The DNA repair protein uracil-DNA glycosylase, UNG, is one of the viral enzymes important for poxvirus pathogenesis, thus inhibition of UNG is a therapeutic strategy, overview) [Monkeypox virus, Monkeypox virus Zaire 1996]
Substrates and products: uracil-mismatched double-stranded DNA + H2O -> uracil + double-stranded DNA with abasic site (cleavage of a duplex oligonucleotide containing a single lesion at a defined position. The viral mpUNG protein excises uracil and prefers the U-G pair over the U-A pair and does not excise oxidized bases) [Monkeypox virus, Monkeypox virus Zaire 1996]; uracil-mismatched single-stranded DNA + H2O -> uracil + single-stranded DNA with abasic site (cleavage of a single-stranded oligonucleotide containing a single lesion at a defined position, usage of single-stranded DNA oligonucleotide labeled with a 5'-fluorescein and a 3'-dabsyl. The viral mpUNG protein excises uracil preferentially from single-stranded DNA and does not excise oxidized bases) [Monkeypox virus, Monkeypox virus Zaire 1996]
Activators (+): DTT [Monkeypox virus]; EDTA [Monkeypox virus]
Inhibitors (-): 4(6)-aminouracil [Monkeypox virus]; 5-Azauracil (strong inhibition) [Monkeypox virus]; 5-halogenated uracil analogues [Monkeypox virus]; MgCl2 (the viral enzyme is strongly inhibited by physiological concentrations of NaCl and MgCl2) [Monkeypox virus]; inhibitor screening, no inhibition by uracil [Monkeypox virus]; NaCl (10fold inhibition at 10 mM, the viral enzyme is strongly inhibited by physiological concentrations of NaCl and MgCl2) [Monkeypox virus]
KM: kinetics [Monkeypox virus]; 0.000015 mM for uracil-mismatched double-stranded DNA (pH 7.0, 37°C, excision of a single uracil residue from PS-G, recombinant enzyme) [Monkeypox virus]; 0.00003 mM for uracil-mismatched double-stranded DNA (pH 7.0, 37°C, excision of a single uracil residue from U-G, recombinant enzyme) [Monkeypox virus]; 0.001 mM for uracil-mismatched double-stranded DNA (pH 7.5, 37°C, excision of a single uracil residue from U-A, recombinant enzyme) [Monkeypox virus]; 0.001 mM for uracil-mismatched double-stranded DNA (pH 7.5, 37°C, excision of a single uracil residue from U-G, recombinant enzyme) [Monkeypox virus]; 0.0014 mM for uracil-mismatched double-stranded DNA (pH 7.5, 37°C, excision of a single uracil residue from U-T, recombinant enzyme) [Monkeypox virus]; 0.0016 mM for uracil-mismatched double-stranded DNA (pH 7.5, 37°C, excision of a single uracil residue from U-C, recombinant enzyme) [Monkeypox virus]; 0.0017 mM for uracil-mismatched double-stranded DNA (pH 7.5, 37°C, excision of a single uracil residue from PS-U, recombinant enzyme) [Monkeypox virus]
kcat: 0.042 s-1 for uracil-mismatched double-stranded DNA (pH 7.5, 37°C, excision of a single uracil residue from U-A, recombinant enzyme) [Monkeypox virus]; 0.3 s-1 for uracil-mismatched double-stranded DNA (pH 7.0, 37°C, excision of a single uracil residue from U-G, recombinant enzyme) [Monkeypox virus]; 0.967 s-1 for uracil-mismatched double-stranded DNA (pH 7.5, 37°C, excision of a single uracil residue from U-G, recombinant enzyme) [Monkeypox virus]; 1.83 s-1 for uracil-mismatched double-stranded DNA (pH 7.5, 37°C, excision of a single uracil residue from U-T, recombinant enzyme) [Monkeypox virus]; 2.18 s-1 for uracil-mismatched double-stranded DNA (pH 7.5, 37°C, excision of a single uracil residue from PS-U, recombinant enzyme) [Monkeypox virus]; 2.38 s-1 for uracil-mismatched double-stranded DNA (pH 7.5, 37°C, excision of a single uracil residue from U-C, recombinant enzyme) [Monkeypox virus]; 4.67 s-1 for uracil-mismatched double-stranded DNA (pH 7.0, 37°C, excision of a single uracil residue from PS-G, recombinant enzyme) [Monkeypox virus]
Subunits: x * 27604, N-terminally His-tagged enzyme, sequence calculation [Monkeypox virus]
Molecular weight: 27604 Da (x * 27604, N-terminally His-tagged enzyme, sequence calculation) [Monkeypox virus]
pH optimum: 7 [Monkeypox virus]
pH range: pH profile [Monkeypox virus]
Temperature optimum: 37 °C [Monkeypox virus]
Cloning: gene E4R, expression of the N-terminally His-tagged enzyme in Escherichia coli strain BL21(DE3) [Monkeypox virus]
Purification: recombinant N-terminally His-tagged enzyme from Escherichia coli strain BL21(DE3) by nickel affinity chromatography [Monkeypox virus]
Application: medicine (inhibition of UNG is a rational therapeutic strategy for infections with poxviruses) [Monkeypox virus]
Names used: UNG [Monkeypox virus]

Lee, M.S.; Kim, G.A.; Seo, M.S.; Lee, J.-H.; Kwon, S.-T. Characterization of heat-labile uracil-DNA glycosylase from Psychrobacter sp. HJ147 and its application to the polymerase chain reaction (2009), Biotechnol. Appl. Biochem., 52, 167-175.
Organisms: Psychrobacter sp., Psychrobacter sp. HJ147
Protein: ung (D3G6S3) [Psychrobacter sp., Psychrobacter sp. HJ147]
Substrates and products: UDG specifically and selectively removes uracil bases from DNA, substrate specificity, overview [Psychrobacter sp., Psychrobacter sp. HJ147]
pH optimum: 7-7.5 (recombinant UDG) [Psychrobacter sp.]
pH range: 6-9 (recombinant UDG, inactive at pH 5.5, pH profile) [Psychrobacter sp.]
Temperature optimum: 25 °C (recombinant UDG) [Psychrobacter sp.]
Temperature range: 10-50 °C (recombinant UDG, inactive above 50°C, temperature profile) [Psychrobacter sp.]
Thermal stability: heat-labile enzyme [Psychrobacter sp.]; 30 °C (rapid decrease of enzyme activity above 30°C) [Psychrobacter sp.]; 40 °C (purified recombinant enzyme, half-life is 2 min) [Psychrobacter sp.]; 50 °C (purified recombinant enzyme, half-life is 45 s) [Psychrobacter sp.]
Cloning: Psp HJ147 UDG gene, DNA and amino acid sequence determination and analysis, sequence comparisons and phylogenetic tree, expression of UDG containing an N-terminal intein cleavage site with an affinity chitin-binding tag under the control of a T7lac promoter, pTYB1 plasmid, in Escherichia coli strain BL21(DE3) [Psychrobacter sp.]
Purification: recombinant UDG from Escherichia coli strain BL21(DE3) by chitin affinity chromatogaphy to homogeneity, the tag is cleaved off by intein [Psychrobacter sp.]
Application: molecular biology (UDG forms an apyrimidinic site, where an uracil base is removed, and facilitates the reactions of various DNA-repairing enzymes, such as AP endonuclease, DNA polymerase, and DNA ligase, it is thus useful in applications to remove uracil-DNA. Use of UDG to control carry-over contamination in PCR) [Psychrobacter sp.]
Names used: UDG [Psychrobacter sp.]

Schormann, N.; Grigorian, A.; Samal, A; Krishnan, R.; DeLucas, L.; Chattopadhyay, D. Crystal structure of vaccinia virus uracil-DNA glycosylase reveals dimeric assembly (2007), BMC Struct. Biol., 7, 45.
Organisms: Vaccinia virus
Natural substrates and products: uracil-mismatched double-stranded DNA + H2O -> uracil + double-stranded DNA with abasic site (UDG catalyzes excision of uracil from DNA. The viral UDG plays an essential role in viral replication as a component of the DNA polymerase processivity factor. It adopts a catalysis-independent role in DNA replication that involves interaction with a viral protein, A20, to form the processivity factor. UDG-A20 association is essential for assembling of the processive DNA polymerase complex, overview)
Substrates and products: uracil-mismatched single-stranded DNA + H2O -> uracil + single-stranded DNA with abasic site (The viral UDG enzyme is highly specific for uracil and preferentially excises uracil when present in single stranded DNA, the reaction mechanism of the viral enzyme is different from the human host enzyme, active site structure and motifs, modelling, overview)
Inhibitors (-): MgCl2 (strong inhibition); no inhibition of Vaccinia virus UDG by uracil-DNA glycosylase inhibitor protein, Ugi, from Bacillus subtilis bacteriophages PBS1 and PBS2
KM: 0.0005 mM for uracil-mismatched single-stranded DNA
Variants: G179R (structure modelling of the temperature-sensitive mutant Dts30, overview); L110F (structure modelling of the temperature-sensitive mutant Dts27, overview)
Subunits: dimer (dynamic light scattering and gel filtration); the enzyme differs from UDGs of other species in its primary, secondary and tertiary structure, through modifications of otherwise conserved active site motifs, assembly and protein-protein interactions, overview
Molecular weight: 57000 Da (dynamic light scattering and gel filtration)
Crystal structure: purified recombinant thrombin-cleaved, detagged enzyme, crystallization in two different conditions, condition 1: 5% PEG 6000, 7.5% MPD, 0.1 M HEPES, pH 7.25, at 4°C; condition 2: 5% PEG 3000, 0.1 M NaCl, 0.1 M HEPES, pH 7.5, at 4°C, 1-3 days, or protein purified in the one-step procedure, crystallized by hanging-drop vapor diffusion, pH 7.3, 100 mM HEPES buffer, pH 7.25, 12% glycerol, and 1.5 M ammonium sulfate as precipitant, improvement of crystallization by microseeding, X-ray diffraction structure determination and analysis at 2.4 A resolution, heavy atom labeling and molecular replacement, modelling
Cloning: expression of His-tagged UDG in Escherichia coli strain BL21(DE3), sequence comparison
Purification: recombinant His-tagged UDG from Escherichia coli strain BL21(DE3) by nickel affinity chromatography and gel filtration, cleavage of the His-tag by thrombin
Names used: UDG

Guo, C.; Zhang, X.; Fink, S.P.; Platzer, P.; Wilson, K.; Willson, J.K.; Wang, Z.; Markowitz, S.D. Ugene, a newly identified protein that is commonly overexpressed in cancer, and that binds uracil DNA-glycosylase (2008), Cancer Res., 68, 6118-6126.
Organisms: Homo sapiens
Protein: CCNO (P22674)
Natural substrates and products: UNG2 is an important enzyme in the base excision repair pathway, interaction with Ugene is involved in the phenotype of colon cancer, Ugene interacts with the base excision repair pathway, overview; uracil-mismatched double-stranded DNA + H2O -> uracil + double-stranded DNA with abasic site; uracil-mismatched single-stranded DNA + H2O -> uracil + single-stranded DNA with abasic site
Substrates and products: specific excision and removal of dUTP from dsDNA and ssDNA, cleavage of for U-A and U-G pairs. UNG2 binds to Ugene, a nuclear protein overexpressed in colon cancer, Ugene-p binds to the NH2-terminus of UNG2, which does not directly alter UNG2 enzymatic activity or localization, interaction analysis, overview
Localisation: nucleus (UNG2 is a constitutive enzyme in the nucleus)
Source tissue: carcinoma cell (primary cells from liver and colon); colon; DLD-1 cell (colorectal carcinoma cell line); liver; SW-480 cell (colon adenocarcinoma cell line); VACO cell (colon tumor cell line)
pH optimum: 8 (assay at)
Cloning: expression of His-Myc-tagged GFP-fusion UNG2 1-25 in DLD1 cells
Names used: UNG2; uracil DNA-glycosylase; uracil DNA-glycosylase 2

Lanes, O.; Guddal, P.H.; Gjellesvik, D.R.; Willassen, N.P. Purification and characterization of a cold-adapted uracil-DNA glycosylase from atlantic cod (Gadus morhua) (2000), Comp. Biochem. Physiol. B, 127, 399-410.
Organisms: Gadus morhua
Protein: atlantic cod
Natural substrates and products: uracil-mismatched double-stranded DNA + H2O -> uracil + double-stranded DNA with abasic site; uracil-mismatched single-stranded DNA + H2O -> uracil + single-stranded DNA with abasic site
Substrates and products: uracil-mismatched double-stranded DNA + H2O -> uracil + double-stranded DNA with abasic site (substrate specificity: the enzyme excises uracil bases from DNA, it has a 2fold higher activity for single-stranded DNA than for double-stranded DNA, the substrate dUMP DNA is prepared by nick-translation and PCR of single-stranded calf-thymus DNA); uracil-mismatched single-stranded DNA + H2O -> uracil + single-stranded DNA with abasic site (substrate specificity: the enzyme excises uracil bases from DNA, it has a 2fold higher activity for single-stranded DNA than for double-stranded DNA, the substrate dUMP DNA is prepared by nick-translation and PCR of single-stranded calf-thymus DNA)
Metals and ions: NaCl (activates, optimally at 20-25 mM)
Inhibitors (-): UNG inhibitor Ugi (from the Bacillus subtilis bacteriophage PBS2)
Specific activity: 379 µmol/min/mg (purified enzyme)
Source tissue: liver
Molecular weight: 25000 Da (gel filtration)
pH optimum: 7-9
pH range: 7-10 (inactive at pH 10.0)
Temperature optimum: 41 °C
Temperature range: the UNG from Gadus morhua is cold-adapted and heat-labile
pI: 9 (above, isoelectric focusing)
pH stability: 5.5-10 (purified enzyme, 3% of maximal activity remaining at pH 5.5, most stable at pH 7.0-pH 9.5, 66% of maximal activity remaining at pH 10.0)
Thermal stability: the UNG from Gadus morhua is cold-adapted and heat-labile; 4 °C (purified native enzyme, half-life is 2 h); 25 °C (purified native enzyme, half-life is 20 min); 37 °C (purified native enzyme, half-life is 6 min); 50 °C (purified native enzyme, half-life is 0.5 min)
Purification: native enzyme 17679fold from liver by anion and cation exchange chromatography, heparin and polyU affinity chromatography, and gel filtration
Names used: UDG; UNG

Haushalter, K.A Stukenberg, P.T.; Kirschner, M.W.; Verdine, G.L.: Identification of a new uracil-DNA glycosylase family by expression cloning using synthetic inhibitors (1999), Curr. Biol., 9, 174-185.
Organisms: Homo sapiens, Xenopus laevis
Protein: SMUG1 (Q53HV7) [Homo sapiens]
Natural substrates and products: uracil-mismatched double-stranded DNA + H2O -> uracil + double-stranded DNA with abasic site [Xenopus laevis]; uracil-mismatched single-stranded DNA + H2O -> uracil + single-stranded DNA with abasic site [Xenopus laevis]
Substrates and products: SMUG1 is a monofunctional DNA glycosylase specific for uracil residues, and has appreciable selectivity for single-stranded rather than double-stranded DNA substrates, overview [Xenopus laevis, Homo sapiens]; uracil-mismatched double-stranded DNA + H2O -> uracil + double-stranded DNA with abasic site [Homo sapiens]; uracil-mismatched double-stranded DNA with U-G mismatch + H2O -> uracil + double-stranded DNA with abasic site [Xenopus laevis]; uracil-mismatched single-stranded DNA + H2O -> uracil + single-stranded DNA with abasic site [Homo sapiens]
Inhibitors (-): design of mechanism-based inhibitors, overview [Homo sapiens, Xenopus laevis]; UGI inhibitor [Homo sapiens, Xenopus laevis]
KM: kinetics [Xenopus laevis]; 0.000035 mM for uracil-mismatched double-stranded DNA with U-G mismatch [Xenopus laevis]; 0.00109 mM for uracil-mismatched single-stranded DNA [Xenopus laevis]
kcat: 0.0014 s-1 for uracil-mismatched double-stranded DNA with U-G mismatch [Xenopus laevis]; 2.5 s-1 for uracil-mismatched single-stranded DNA [Xenopus laevis]
Localisation: nucleus [Xenopus laevis, Homo sapiens]
Subunits: x * 31000, SMUG1, SDS-PAGE [Xenopus laevis]
Molecular weight: 31000 Da (x * 31000, SMUG1, SDS-PAGE) [Xenopus laevis]
Cloning: clone TD12, DNA and amino acid sequence determination and analysis, expression as C-terminally His6-tagged enzyme in Escherichia coli [Xenopus laevis]; DNA and amino acid sequence determination and analysis [Homo sapiens]
Purification: recombinant C-terminally His6-tagged enzyme from Escherichia coli by a 2-step procedure [Xenopus laevis]
Names used: single-strand-selective monofunctional uracil-DNA glycosylase [Xenopus laevis, Homo sapiens]; SMUG1 [Xenopus laevis, Homo sapiens]; TD12-encoded protein [Xenopus laevis]; uracil-DNA glycosylase [Xenopus laevis, Homo sapiens]

Sandigursky, M.; Franklin, W.A. Thermostable uracil-DNA glycosylase from Thermotoga maritima, a member of a novel class of DNA repair enzymes (1999), Curr. Biol., 9, 531-534.
Organisms: Thermotoga maritima, Thermotoga maritima MSB8 / DSM 3109 / ATCC 43589
Natural substrates and products: uracil-mismatched double-stranded DNA + H2O -> uracil + double-stranded DNA with abasic site (UDG is a DNA repair enzyme removing uracil bases that are present in DNA as a result of either deamination of cytosine or misincorporation of dUMP instead of dTMP, and it is the primary activity in the DNA base excision repair pathway, overview) [Thermotoga maritima, Thermotoga maritima MSB8 / DSM 3109 / ATCC 43589]
Substrates and products: uracil-mismatched double-stranded DNA + H2O -> uracil + double-stranded DNA with abasic site (TMUDG removes uracil from double-stranded oligonucleotides containing either a U-G or a U-A base pair, e.g. from a 30mer ds oligonucleotide, DNA containing 3H-labeled uracil substrate preparation by nick translation of calf thymus DNA, overview) [Thermotoga maritima, Thermotoga maritima MSB8 / DSM 3109 / ATCC 43589]
pH optimum: 7.8 (assay at) [Thermotoga maritima]
Temperature optimum: 50 °C (assay at) [Thermotoga maritima]
Temperature range: 37-75 °C [Thermotoga maritima]
Cloning: gene udg, DNA and amino acid sequence determination, analysis and comparison, expression of His-tagged UDG in Escherichia coli strain BW310(DE3) [Thermotoga maritima]
Purification: recombinant His-tagged UDG from Escherichia coli strain BW310(DE3) by nickel affinity chromatography and gel filtration [Thermotoga maritima]
Names used: Thermotoga maritima UDG is a member of one of three classes of uracil-DNA glycosylases [Thermotoga maritima]; TMUDG [Thermotoga maritima]; UDG [Thermotoga maritima]

Chen, C.-Y.; Mosbaugh, D.W.; Bennett, S.E. Mutations at arginine 276 transform human uracil-DNAglycosylase into a single-stranded DNA-specific uracil-DNA glycosylase (2005), DNA Repair, 4, 793-805.
Organisms: Homo sapiens
Protein: UNG (P13051)
Variants: R276X (mutations at Arg276 transform uracil-DNA glycosylase into a single-stranded DNA-specific uracil-DNA glycosylase. The kcat of the R276 mutants is comparable to wild-type UNG on single-stranded DNA and differentially affected by NaCl, however, kcat on double-stranded DNA substrate is reduced 4-12-fold and decreases sharply at NaCl concentrations as low as 20 mM, the mutant proteins exhibit a 2.6 to 7.7fold reduction in affinity for a doubled-stranded oligonucleotide containing a pseudouracil residue opposite 2-aminopurine compared to the wild-type UNG)
Subunits: structure of wild-type enzyme in complex with DNA, modelling, overview
Names used: UNG

Sartori, A.A.; Fitz-Gibbon, S.; Yang, H.; Miller, J.H.; Jiricny, J. A novel uracil-DNA glycosylase with broad substrate specificity and an unusual active site (2002), EMBO J., 21, 3182-3191.
Organisms: Pyrobaculum aerophilum
Protein: PAE1327 (Q8ZXE0), paudg (Q8ZYS2) (PAE1327 (Q8ZXE0): a hyperthermophilic crenarchaeon, isozyme UDGb; paudg (Q8ZYS2): a hyperthermophilic crenarchaeon, UDGa)
Natural substrates and products: 5-fluorouracil-mismatched double-stranded DNA + H2O -> 5-fluorouracil + double-stranded DNA with abasic site (UDGb is active on 5-fluorouracil-G pairs); 5-hydroxymethyl-uracil-mismatched double-stranded DNA + H2O -> 5-hydroxymethyl-uracil + double-stranded DNA with abasic site (the preferred substrate of UDGb is hydroxymethyl-uracil mispaired with guanine, followed by G-U and A-U, UDGb is active on ethenocytosine-G and 5-fluorouracil-G pairs, and UDGb also performs processing of uracil and hydroxymethyluracil from single-stranded DNA, but highly prefers double-stranded DNA substrates); 5-hydroxymethyl-uracil-mismatched single-stranded DNA + H2O -> 5-hydroxymethyl-uracil + single-stranded DNA with abasic site (the preferred substrate of UDGb is hydroxymethyl-uracil mispaired with guanine, followed by G-U and A-U, UDGb is active on ethenocytosine-G and 5-fluorouracil-G pairs, and UDGb also performs processing of uracil and hydroxymethyluracil from single-stranded DNA, but highly prefers double-stranded DNA substrates); ethenocytosine-mismatched double-stranded DNA + H2O -> 3,N4-ethenocytosine + double-stranded DNA with abasic site (UDGb is active on ethenocytosine-G); hypoxanthine-mismatched double-stranded DNA + H2O -> hypoxanthine + double-stranded DNA with abasic site (the UDGb from Pyrobaculum aerophilum, belonging to a fifth UDG family, catalyzes the removal of uracil as well as of hypoxanthine from DNA by cleavage of e.g. hypoxanthine-thymine pairs, possessing an active site, that lacks the polar amino acid residue, see also EC 3.2.2.15, substrate specificity and active site structure, overview); the preferred substrate of UDGb is hydroxymethyl-uracil mispaired with guanine, followed by G-U and A-U, UDGb is active on ethenocytosine-G and 5-fluorouracil-G pairs, and UDGb also performs processing of uracil and hydroxymethyluracil from single-stranded DNA, but highly prefers double-stranded DNA substrates, no activity on G-T pairs, overview; uracil-mismatched double-stranded DNA + H2O -> uracil + double-stranded DNA with abasic site; uracil-mismatched double-stranded DNA + H2O -> uracil + double-stranded DNA with abasic site (the highly preferred substrate of UDGa is uracil mispaired with guanine, followed by A-U pairs, no activity with hydroxymethyl-uracil mispaired with guanine, overview); uracil-mismatched single-stranded DNA + H2O -> uracil + single-stranded DNA with abasic site (UDGs of the four UDG families catalyze the removal of uracil from DNA by flipping it out of the double helix into their binding pockets, where the glycosidic bond is hydrolyzed by a water molecule activated by an aromatic amino acid, while the UDGb from Pyrobaculum aerophilum, belonging to a fifth UDG family, catalyzes the removal of uracil, possessing an active site, that lacks the polar amino acid residue, see also EC 3.2.2.15, substrate specificity and active site structure, overview)
Substrates and products: uracil-mismatched double-stranded DNA + H2O -> uracil + double-stranded DNA with abasic site (UDGs of the four UDG families catalyze the removal of uracil from DNA by flipping it out of the double helix into their binding pockets, where the glycosidic bond is hydrolyzed by a water molecule activated by an aromatic amino acid, while the UDGb from Pyrobaculum aerophilum, belonging to a fifth UDG family, catalyzes the removal of uracil, possessing an active site, that lacks the polar amino acid residue, see also EC 3.2.2.15, substrate specificity and active site structure, overview); uracil-mismatched double-stranded DNA + H2O -> uracil + double-stranded DNA with abasic site (UDGs of the four UDG families, uracil-DNA glycosylase including Pyrobaculum aerophilum UDGa, catalyze the removal of uracil from DNA by flipping it out of the double helix into their binding pockets, where the glycosidic bond is hydrolyzed by a water molecule activated by an aromatic amino acid, while the UDGb from Pyrobaculum aerophilum, belonging to a fifth UDG family, also catalyzes the removal of hypoxanthine from DNA possessing an active site, that lacks the polar amino acid residue, substrate specificity and active site structure, overview)
Inhibitors (-): no inhibition by UGD inhibition protein from Bacillus subtilis-peptide
KM: kinetics
Variants: mutagenesis of motifs A and B strongly attenuates the enzyme activity of UDGb
Subunits: x * 28000, recombinant His6-tagged UDGb, SDS-PAGE
Molecular weight: 28000 Da (x * 28000, recombinant His6-tagged UDGb, SDS-PAGE)
Temperature optimum: 70 °C (assay at)
Cloning: UDGb, DNA and amino acid sequence determination and analysis, expression of His6-tagged UDGb in Escherichia coli strain BL21(DE3)
Purification: recombinant His6-tagged UDGb from Escherichia coli strain BL21(DE3)
Names used: cf. EC 3.2.2.15, the UDGb from Pyrobaculum aerophilum represents a fifth UDG family; the UDG from Pyrobaculum aerophilum represents the fifth UDG family; UDGa; UdgB